1-octadecanoyl-2-(9Z-octadecenoyl)-sn-glycero-3-phosphocholine + H2O = 2-(9Z-octadecenoyl)-sn-glycero-3-phosphocholine + octadecanoate + H(+)
Rhea reaction RHEA:40823

Participants:
- 1-octadecanoyl-2-(9Z-octadecenoyl)-sn-glycero-3-phosphocholine [1-stearoyl-2-oleoyl-sn-glycero-3-phosphocholine]: CHEBI:75034; formula C44H86NO8P, charge 0; SMILES CCCCCCCC/C=C\CCCCCCCC(=O)O[C@H](COC(=O)CCCCCCCCCCCCCCCCC)COP(=O)([O-])OCC[N+](C)(C)C
- H2O [water]: CHEBI:15377; formula H2O, charge 0; SMILES O
- 2-(9Z-octadecenoyl)-sn-glycero-3-phosphocholine [2-oleoyl-sn-glycero-3-phosphocholine]: CHEBI:76071; formula C26H52NO7P, charge 0; SMILES CCCCCCCC/C=C\CCCCCCCC(=O)O[C@H](CO)COP(=O)([O-])OCC[N+](C)(C)C
- octadecanoate: CHEBI:25629; formula C18H35O2, charge -1; SMILES CCCCCCCCCCCCCCCCCC(=O)[O-]
- H(+) [hydron]: CHEBI:15378; formula H, charge 1; SMILES [H+]
Reaction SMILES (left to right): CCCCCCCC/C=C\CCCCCCCC(=O)O[C@H](COC(=O)CCCCCCCCCCCCCCCCC)COP(=O)([O-])OCC[N+](C)(C)C.[H]O[H]>>CCCCCCCC/C=C\CCCCCCCC(=O)O[C@H](CO)COP(=O)([O-])OCC[N+](C)(C)C.CCCCCCCCCCCCCCCCCC(=O)[O-].[H+]
Status: approved, chemically balanced.

Enzymes curated in Swiss-Prot (5 proteins, 5 organisms):
- Arabidopsis thaliana (Mouse-ear cress): PLIP2, Phospholipase A1 PLIP2, chloroplastic (F4HXL0; physiological direction left-to-right; experimental; PMID:29666162)
- Homo sapiens (Human): PNPLA8, Calcium-independent phospholipase A2-gamma (Q9NP80; physiological direction left-to-right; experimental; PMID:15908428)
- Mus musculus (Mouse): Pnpla8, Calcium-independent phospholipase A2-gamma (Q8K1N1; physiological direction left-to-right; by similarity)
- Oryctolagus cuniculus (Rabbit): PNPLA8, Calcium-independent phospholipase A2-gamma (Q5XTS1; physiological direction left-to-right; by similarity)
- Rattus norvegicus (Rat): Pnpla8, Calcium-independent phospholipase A2-gamma (D3ZRC4; physiological direction left-to-right; by similarity)

Literature: PMID:15908428, PMID:29666162
